Possible Homo sapiens genes, matched automatically to the figure's text: MAX, FADD, MYD88, IRAK4, TRAF6, CD40, CTSK, TRAF3

Caption: The scheme shows the most probable interactions between different transcripts according to KEGG pathway criteria. Additionally, transcription levels of each gene are shown according to TPM values to evaluate corresponding expression patterns in response to saxitoxin injection. Transcriptions patterns were evaluated 0, 4, 8, 16, 24, and 48 h post-injection. Light-blue ellipse represents the endosome.
Paper: Uncovering the Complex Transcriptome Response of Mytilus chilensis against Saxitoxin: Implications of Harmful Algal Blooms on Mussel Populations. Camille Detree, et al. PLoS One. 2016;11(10):e0165231. PMC5072731, Fig 7
Pathway figure: Uncovering the Complex Transcriptome Response of Mytilus chilensis against Saxitoxin: Implications of Harmful Algal Blooms on Mussel Populations
